The Outer Membrane Porin OpcA (OpcA) Family (TC 1.B.65)

Transporter Classification Database family. Class 1: Channels/Pores; subclass 1.B: β-Barrel Porins. 10 transport systems.

1.B.65.1.1  Outer membrane porin/adhesin/invasin of 272 aas and 10 established beta strands, OpcA. The crystal structure (PDB#2VDF) is known (Prince et al. 2002).
  Example: OpcA of Neisseria meningitidis [Proteobacteria]
  Substrates: molecule
  Protein: A1IRP7 - Outer membrane protein - Neisseria meningitidis serogroup A / serotype 4A (strain Z2491)

1.B.65.1.2  OpcA homologue of 264 aas.
  Example: OpcA homologue of Elusimicrobium minutum [Elusimicrobia]
  Substrates: molecule
  Protein: B2KB09 - Uncharacterized protein - Elusimicrobium minutum (strain Pei191) - 1 TMS

1.B.65.1.3  OpcA homologue of 264 aas
  Example: OpcA homologue of Thermodesulfobacterium geofontis [Thermodesulfobacteria]
  Substrates: molecule
  Protein: F8C4H1 - Uncharacterized protein - Thermodesulfobacterium sp. (strain OPB45) - 3 TMS

1.B.65.1.4  OpcA homologue of 289 aas
  Example: OpcA homologue of Pelodictyon (Chlorobium) luteolum [Chlorobi]
  Substrates: molecule
  Protein: Q3B627 - Putative uncharacterized protein - Pelodictyon luteolum (strain DSM 273) - 1 TMS

1.B.65.1.5  OpcA homologue of 259 aas
  Example: OpcA homologue of Marinomonas posidonica [Proteobacteria]
  Substrates: molecule
  Protein: F6CSW9 - Uncharacterized protein - Marinomonas posidonica (strain CECT 7376 / NCIMB 14433 / IVIA-Po-181) - 1 TMS

1.B.65.1.6  OpcA homologue of 256 aas
  Example: OpcA homologue of Marinomonas posidonica [Proteobacteria]
  Substrates: molecule
  Protein: F6CZT8 - Uncharacterized protein - Marinomonas posidonica (strain CECT 7376 / NCIMB 14433 / IVIA-Po-181)

1.B.65.1.7  OpcA homologue of 126 aas
  Example: OpcA homolgoue of Neisseria lactamica [Proteobacteria]
  Substrates: molecule
  Protein: E4ZB76 - Putative uncharacterized protein - Neisseria lactamica (strain 020-06)

1.B.65.1.8  OpcA of 271 aas
  Example: OpcA homoplogue of Pseudogulbenkiania ferrooxidans [Proteobacteria]
  Substrates: molecule
  Protein: B9Z5S3 - Uncharacterized protein - Pseudogulbenkiania ferrooxidans 2002 - 1 TMS

1.B.65.1.9  OpcA homologue of 273 aas
  Example: OpcA homologue of Neisseria macacae [Proteobacteria]
  Substrates: molecule
  Protein: F9EV82 - Outer membrane protein OpcA - Neisseria macacae ATCC 33926 - 1 TMS

1.B.65.1.10  OpcA homologue of 268 aas
  Example: OpcA homologue of Pasteurella bettyae [Proteobacteria]
  Substrates: molecule
  Protein: I3DIB8 - Uncharacterized protein - Pasteurella bettyae CCUG 2042 - 1 TMS